N-acetylmuramoyl-L-alanyl-D-isoglutaminyl-N-(beta-D-asparatyl)-L-lysyl-D-alanyl-D-alanine-diphosphoundecaprenyl-N-acetylglucosamine (cpd23337) in ModelSEED biochemistry

formula C98H159N10O28P2, charge -3, mass 1988.0; SMILES CC(=O)N[C@H]1[C@H](O[C@H]2[C@H](O[C@H](C)C(=O)N[C@@H](C)C(=O)N[C@H](CCC(=O)N[C@@H](CCCCNC(=O)C[C@@H]([NH3+])C(=O)[O-])C(=O)N[C@H](C)C(=O)N[C@H](C)C(=O)[O-])C(N)=O)[C@@H](NC(C)=O)[C@@H](OP(=O)([O-])OP(=O)([O-])OC/C=C(/C)CC/C=C(/C)CC/C=C(/C)CC/C=C(/C)CC/C=C(/C)CC/C=C(/C)CC/C=C(/C)CC/C=C(/C)CC/C=C(\C)CC/C=C(\C)CCC=C(C)C)O[C@@H]2CO)O[C@H](CO)[C@@H](O)[C@@H]1O; InChIKey LBWQSTBUXZWAPL-SNILWHOYSA-K

Synonyms: Und-PP-[beta-D-GlcNAc-(1->4)]-MurNAc-L-Ala-gamma-D-iGln-(6-N-beta-D-Asp)-L-Lys-D-Ala-D-Ala; [beta-GlcNAc-(1-4)-Mur2Ac(oyl-L-Ala-gamma-D-iGln-6-N-(beta-D-Asp)-L-Lys-D-Ala-D-Ala)]n; [beta-GlcNAc-(1-4)-MurNAc(oyl-L-Ala-gamma-D-iGln-6-N-(beta-D-Asp)-L-Lys-D-Ala-D-Ala)]n; beta-D-GlcNAc-(1->4)-MurNAc[oyl-L-Ala-gamma-D-iGln-(6-N-beta-D-Asp)-L-Lys-D-Ala-D-Ala]-PP-Und; ditrans,octacis-undecaprenyldiphospho-N-acetyl-(N-acetylglucosaminyl)muramoyl-L-alanyl-gamma-D-isoglutaminyl-N-(beta-D-asparatyl)-L-lysyl-D-alanyl-D-alanine

MetaCyc CPD-12302

Formed in:
- ATP + D-Aspartate + GlcNAc-(1->4)-MurNAc(oyl-L-Ala-gamma-D-iGln-L-Lys-D-Ala-D-Ala)-diphosphoundecaprenol <=> ADP + Phosphate + H+ + N-acetylmuramoyl-L-alanyl-D-isoglutaminyl-N-(beta-D-asparatyl)-L-lysyl-D-alanyl-D-alanine-diphosphoundecaprenyl-N-acetylglucosamine (rxn21653, EC 6.3.1.12)
Consumed in:
- ATP + NH3 + N-acetylmuramoyl-L-alanyl-D-isoglutaminyl-N-(beta-D-asparatyl)-L-lysyl-D-alanyl-D-alanine-diphosphoundecaprenyl-N-acetylglucosamine <=> PPi + AMP + H+ + N-acetylmuramoyl-L-alanyl-D-isoglutaminyl-N-(beta-D-asparaginyl)-L-lysyl-D-alanyl-D-alanine-diphosphoundecaprenyl-N-acetylglucosamine (rxn21649, EC 6.3.1.-)